Ortholog: xanthocillin biosynthesis cytochrome P450 monooxygenase
KEGG ortholog K00493
Symbol: XANG
EC: 1.14.-.-

Functional classification
  KEGG Orthology (KO) > Not Included in Pathway or Brite > Unclassified: metabolism > Enzymes with EC numbers

Cross-references
  COG: COG2124

References
  Lim FY et al. Fungal Isocyanide Synthases and Xanthocillin Biosynthesis in Aspergillus fumigatus. MBio 9:e00785-18 (2018) doi:10.1128/mBio.00785-18
